Curated chemical-gene interactions, Comparative Toxicogenomics Database
Organism: Homo sapiens

Interactions in context:
- VEGFA protein results in increased export of the compound (PMID 30524369)
- VEGFA protein results in increased import of the compound (PMID 30524369)

Effects on cell and tissue processes:
- [[Deferoxamine results in decreased epithelial structure maintenance] which results in increased transepithelial transport] which results in increased transport of the compound, in Retinal Pigment Epithelium, Cell Line (PMID 33962019)
- [[[Glucose co-treated with Deferoxamine] results in decreased epithelial structure maintenance] which results in increased transepithelial transport] which results in increased transport of the compound, in Retinal Pigment Epithelium, Cell Line (PMID 33962019)
- [[Glucose results in decreased epithelial structure maintenance] which results in increased transepithelial transport] which results in increased transport of the compound, in Retinal Pigment Epithelium, Cell Line (PMID 33962019)
- Melatonin inhibits the reaction [[[[Glucose co-treated with Deferoxamine] results in decreased epithelial structure maintenance] which results in increased transepithelial transport] which results in increased transport of the compound], in Retinal Pigment Epithelium, Cell Line (PMID 33962019)
- 1,2-bis(2-aminophenoxy)ethane N,N,N',N'-tetraacetic acid acetoxymethyl ester inhibits the reaction [[SCT protein results in increased transepithelial transport] which results in increased transport of the compound], in Caco-2 Cells (PMID 10880878)
- [1-Methyl-3-isobutylxanthine results in increased transepithelial transport] which results in increased transport of the compound, in Caco-2 Cells (PMID 10880878)
- 4,4'-Diisothiocyanostilbene-2,2'-Disulfonic Acid inhibits the reaction [[SCT protein results in increased transepithelial transport] which results in increased transport of the compound], in Caco-2 Cells (PMID 10880878)
- 5-nitro-2-(3-phenylpropylamino)benzoic acid inhibits the reaction [[SCT protein results in increased transepithelial transport] which results in increased transport of the compound], in Caco-2 Cells (PMID 10880878)
- benzamil inhibits the reaction [[SCT protein results in increased transepithelial transport] which results in increased transport of the compound], in Caco-2 Cells (PMID 10880878)
- [Bucladesine results in increased transepithelial transport] which results in increased transport of the compound, in Caco-2 Cells (PMID 10880878)
- [Colforsin results in increased transepithelial transport] which results in increased transport of the compound, in Caco-2 Cells (PMID 10880878)
- N-(2-(4-bromocinnamylamino)ethyl)-5-isoquinolinesulfonamide inhibits the reaction [[SCT protein results in increased transepithelial transport] which results in increased transport of the compound], in Caco-2 Cells (PMID 10880878)
- [Particulate Matter results in increased transepithelial transport] which results in increased transport of the compound, in Alveolar Epithelial Cells, Cell Line, Tumor (PMID 28724416)
- [SCT protein results in increased transepithelial transport] which results in increased transport of the compound, in Caco-2 Cells (PMID 10880878)

Compound: Ions (MeSH D007477)
